Organism: Homo sapiens
Specific function: May be involved in Rab6-mediated GTPase signaling
Domains: PLAT (PF01477), dDENN (PF03455), DENN (PF02141), uDENN (PF03456), RUN (PF02759)

Associated metabolites:
Guanosine triphosphate

References:
PMID 14702039, PMID 15489334, PMID 18669648, PMID 17974005, PMID 10470851

Protein: DENN domain-containing protein 5A (gene DENND5A, UniProt Q6IQ26, HMDBP08507, locus 11p15.4); also called Rab6-interacting protein 1, Rab6IP1